MNXR102260: Aromatase

Reaction: testosterone (MNXM1363892) + 2 O2 (MNXM735438) + NADPH (MNXM738702) = formate (MNXM39) + NADP(+) (MNXM5) + 17beta-estradiol (MNXM733896) + 2 H2O (WATER)
Mass and charge balanced.
Compounds:
- testosterone (MNXM1363892; chebi:17347), C19H28O2, charge 0, SMILES C[C@]12CC[C@H]3[C@@H](CCC4=CC(=O)CC[C@@]43C)[C@@H]1CC[C@@H]2O
- O2 (MNXM735438; chebi:15379), O2, charge 0, SMILES O=O
- NADPH (MNXM738702; chebi:57783), C21H26N7O17P3, charge -4, SMILES NC(=O)C1=CN([C@@H]2O[C@H](COP(=O)([O-])OP(=O)([O-])OC[C@H]3O[C@@H](N4C=NC5=C4N=CN=C5N)[C@H](OP(=O)([O-])[O-])[C@@H]3O)[C@@H](O)[C@H]2O)C=CC1
- formate (MNXM39; chebi:15740), CHO2, charge -1, SMILES [H]C(=O)[O-]
- NADP(+) (MNXM5; chebi:58349), C21H25N7O17P3, charge -3, SMILES NC(=O)C1=CC=C[N+]([C@@H]2O[C@H](COP(=O)([O-])OP(=O)([O-])OC[C@H]3O[C@@H](N4C=NC5=C4N=CN=C5N)[C@H](OP(=O)([O-])[O-])[C@@H]3O)[C@@H](O)[C@H]2O)=C1
- 17beta-estradiol (MNXM733896; chebi:16469), C18H24O2, charge 0, SMILES C[C@]12CC[C@@H]3C4=CC=C(O)C=C4CC[C@H]3[C@@H]1CC[C@@H]2O
- H2O (WATER; mnx:WATER), H2O, charge 0, SMILES [H]O[H]

The same reaction in each source database:
- BiGG P45019A2r (Aromatase): 2 H2O H2O + Nicotinamide adenine dinucleotide phosphate + Estradiol c + Formate = Nicotinamide adenine dinucleotide phosphate - reduced + 2 O2 O2 + Tststerone c
- VMH P45019A2r: 2 O2 + Nicotinamide adenine dinucleotide phosphate - reduced + testosterone => 2 Water + Nicotinamide adenine dinucleotide phosphate + estradiol + Formate
